UxuR3 regulon
Verminephrobacter eiseniae EF01-2, RegPrecise 3

Biological process: Glucuronate utilization
Regulator family: GntR/Others
Regulator locus tag: Veis_3567
Regulog: UxuR3 - Comamonadaceae
Regulator type: Transcription factor
Size: 8 genes in 1 operons
Method: comparative genomics reconstruction; positions are relative to the first gene's start codon

Regulated operons:
- uxuR3-COG0834-COG1063-COG0765-COG0765-2-COG1126-Bpro_3978-uxuA. Site: CTAGTGGTAAACCACTAT at -66 (score 5). Genes: uxuR3 (Veis_3567): Predicted transcriptional regulator for glucuronate utilization, GntR family; COG0834 (Veis_3566): ABC-type amino acid transport/signal transduction systems, periplasmic component/domain; COG1063 (Veis_3565): Zn-dependent dehydrogenase; COG0765 (Veis_3564): ABC-type amino acid transport system, permease component; COG0765-2 (Veis_3563): ABC-type amino acid transport system, permease component; COG1126 (Veis_3562): ABC-type polar amino acid transport system, ATPase component; Bpro_3978 (Veis_3561): Mandelate racemase/muconate lactonizing enzyme, C-terminal domain protein; uxuA (Veis_3560): D-mannonate oxidoreductase (EC 1.1.1.57).
